Reaction: Hydrogen cyanide (MNXM1093101) + 2-oxo-3-sulfanylpropanoate (MNXM1214) = thiocyanate (MNXM1363636) + pyruvate (MNXM23)
Not balanced or not checked.
Compounds:
- Hydrogen cyanide (MNXM1093101; biggM:hcn)
- 2-oxo-3-sulfanylpropanoate (MNXM1214; chebi:57678), C3H3O3S, charge -1, SMILES O=C([O-])C(=O)CS
- thiocyanate (MNXM1363636; chebi:18022), CNS, charge -1, SMILES N#C[S-]
- pyruvate (MNXM23; chebi:15361), C3H3O3, charge -1, SMILES CC(=O)C(=O)[O-]

The same reaction in each source database:
- BiGG: H+ + Pyruvate + Thiocyanate = Mercaptopyruvate + Hydrogen cyanide

Names: Sulfurtransferase (mercaptopyruvate)

Source identifiers: BiGG MPPST
MetaNetX MNXR159715
